LPS lipid A biosynthesis in Cyanothece sp. (strain PCC 7425 / ATCC 29141)

Class: Bacterial outer membrane biogenesis

Member: Bifunctional protein GlmU, gene glmU (Cyan7425_2448), UniProt B8HXB5, EC 2.7.7.23, 2.3.1.157
  alpha-D-glucosamine 1-phosphate + acetyl-CoA = N-acetyl-alpha-D-glucosamine 1-phosphate + CoA + H(+) [RHEA:13725]
  N-acetyl-alpha-D-glucosamine 1-phosphate + UTP + H(+) = UDP-N-acetyl-alpha-D-glucosamine + diphosphate [RHEA:13509]
  Cofactors: Mg(2+)
  Location: Cytoplasm
  Evidence for the pathway: by sequence model
